Organism: Homo sapiens

Subunits:
F-box/WD repeat-containing protein 1A (BTRC, UniProt Q9Y297). Substrate recognition component of a SCF (SKP1-CUL1-F-box protein) E3 ubiquitin-protein ligase complex which mediates the ubiquitination and subsequent proteasomal degradation of target proteins. Recognizes and binds to phosphorylated target proteins. SCF(BTRC) mediates the ubiquitination of CTNNB1 and participates in Wnt signaling. SCF(BTRC) mediates the ubiquitination of NFKBIA, NFKBIB and NFKBIE; the degradation frees the associated NFKB1 to translocate into the nucleus and to activate transcription. Ubiquitination of NFKBIA occurs at 'Lys-21' and 'Lys-22'. SCF(BTRC) mediates the ubiquitination of phosphorylated NFKB1/nuclear factor NF-kappa-B p105 subunit, ATF4, CDC25A, DLG1, FBXO5, PER1, SMAD3, SMAD4, SNAI1 and probably NFKB2. Has an essential role in the control of the clock-dependent transcription via degradation of phosphorylated PER1 and PER2. May be involved in ubiquitination and subsequent proteasomal degradation through a DBB1-CUL4 E3 ubiquitin-protein ligase. Required for activation of NFKB-mediated transcription by IL1B, MAP3K14, MAP3K1, IKBKB and TNF. Required for proteolytic processing of GLI3.
Cullin-1 (CUL1, UniProt Q13616). Core component of multiple cullin-RING-based SCF (SKP1-CUL1-F-box protein) E3 ubiquitin-protein ligase complexes, which mediate the ubiquitination of proteins involved in cell cycle progression, signal transduction and transcription. In the SCF complex, serves as a rigid scaffold that organizes the SKP1-F-box protein and RBX1 subunits. May contribute to catalysis through positioning of the substrate and the ubiquitin-conjugating enzyme. The E3 ubiquitin-protein ligase activity of the complex is dependent on the neddylation of the cullin subunit and exchange of the substrate recognition component is mediated by TIP120A/CAND1. The functional specificity of the SCF complex depends on the F-box protein as substrate recognition component. SCF(BTRC) and SCF(FBXW11) direct ubiquitination of CTNNB1 and participate in Wnt signaling. SCF(FBXW11) directs ubiquitination of phosphorylated NFKBIA. SCF(BTRC) directs ubiquitination of NFKBIB, NFKBIE, ATF4, SMAD3, SMAD4, CDC25A, FBXO5 and probably NFKB2. SCF(SKP2) directs ubiquitination of phosphorylated CDKN1B/p27kip and is involved in regulation of G1/S transition. SCF(SKP2) directs ubiquitination of ORC1, CDT1, RBL2, ELF4, CDKN1A, RAG2, FOXO1A, and probably MYC and TAL1. SCF(FBXW7) directs ubiquitination of cyclin E, NOTCH1 released notch intracellular domain (NICD), and probably PSEN1. SCF(FBXW2) directs ubiquitination of GCM1. SCF(FBXO32) directs ubiquitination of MYOD1. SCF(FBXO7) directs ubiquitination of BIRC2 and DLGAP5. SCF(FBXO33) directs ubiquitination of YBX1. SCF(FBXO1) directs ubiquitination of BCL6 and DTL but does not seem to direct ubiquitination of TP53. SCF(BTRC) mediates the ubiquitination of NFKBIA at 'Lys-21' and 'Lys-22'; the degradation frees the associated NFKB1-RELA dimer to translocate into the nucleus and to activate transcription. SCF(CCNF) directs ubiquitination of CCP110. SCF(FBXL3) and SCF(FBXL21) direct ubiquitination of CRY1 and CRY2. SCF(FBXO9) direct ubiquitination of TTI1 and TELO2. SCF(FBXO10) directs ubiquitination of BCL2.
S-phase kinase-associated protein 1 (SKP1, UniProt P63208). Essential component of the SCF (SKP1-CUL1-F-box protein) ubiquitin ligase complex, which mediates the ubiquitination of proteins involved in cell cycle progression, signal transduction and transcription. In the SCF complex, serves as an adapter that links the F-box protein to CUL1. The functional specificity of the SCF complex depends on the F-box protein as substrate recognition component. SCF(BTRC) and SCF(FBXW11) direct ubiquitination of CTNNB1 and participate in Wnt signaling. SCF(FBXW11) directs ubiquitination of phosphorylated NFKBIA. SCF(BTRC) directs ubiquitination of NFKBIB, NFKBIE, ATF4, SMAD3, SMAD4, CDC25A, FBXO5 and probably NFKB2. SCF(SKP2) directs ubiquitination of phosphorylated CDKN1B/p27kip and is involved in regulation of G1/S transition. SCF(SKP2) directs ubiquitination of ORC1, CDT1, RBL2, ELF4, CDKN1A, RAG2, FOXO1A, and probably MYC and TAL1. SCF(FBXW7) directs ubiquitination of cyclin E, NOTCH1 released notch intracellular domain (NICD), and probably PSEN1. SCF(FBXW2) directs ubiquitination of GCM1. SCF(FBXO32) directs ubiquitination of MYOD1. SCF(FBXO7) directs ubiquitination of BIRC2 and DLGAP5. SCF(FBXO33) directs ubiquitination of YBX1. SCF(FBXO11) directs ubiquitination of BCL6 and DTL but does not seem to direct ubiquitination of TP53. SCF(BTRC) mediates the ubiquitination of NFKBIA at 'Lys-21' and 'Lys-22'; the degradation frees the associated NFKB1-RELA dimer to translocate into the nucleus and to activate transcription. SCF(CCNF) directs ubiquitination of CCP110. SCF(FBXL3) and SCF(FBXL21) direct ubiquitination of CRY1 and CRY2. SCF(FBXO9) direct ubiquitination of TTI1 and TELO2. SCF(FBXO10) direct ubiquitination of BCL2.

Enzyme or complex: Ubiquitin E3 ligase (SKP1A, BTRC, CUL1)